# PCSK2
Organism: Homo sapiens
Identifier: P16519
Protein name: Neuroendocrine convertase 2

Regulation collected from pathway and interaction resources:
1. Signalling regulators without a cited paper, each activates PCSK2: PKD1 [Wang]
2. EGR1 (Early growth response protein 1) induces transcription of PCSK2 [GEREDB, PAZAR, RegNetwork, SIGNOR, TRED, TRRUST, DoRothEA confidence A; PMID 9359835]
3. Binding partners, no direction known: SCG5 [HPRD, SPIKE; PMID 11439082, 7722516, 16713569]

Intercellular roles and location: intracellular, receptor, secreted
SIGNOR pathways: Oxytocin signaling